cobalt/nickel transport system permease protein
KEGG ortholog K02007
Symbol: cbiM

## Pathways
* ABC transporters (map02010)

## Functional classification
* KEGG Orthology (KO) > Brite Hierarchies > Protein families: signaling and cellular processes > Transporters
* Transporters > ABC transporters, prokaryotic type > Metallic cation, iron-siderophore and vitamin B12 transporters > Cobalt transporter
* Transporters > ABC transporters, prokaryotic type > Metallic cation, iron-siderophore and vitamin B12 transporters > Nickel transporter

## Genes in model organisms
* Synechocystis sp. PCC 6803: cbiM

## Cross-references
* COG: COG0310
* TC: 3.A.1.18 3.A.1.22 3.A.1.23

## References
* Roth JR et al. Characterization of the cobalamin (vitamin B12) biosynthetic genes of Salmonella typhimurium. J Bacteriol 175:3303-16 (1993) PMID:8501034
* Rodionov DA et al. Comparative and functional genomic analysis of prokaryotic nickel and cobalt uptake transporters: evidence for a novel group of ATP-binding cassette transporters. J Bacteriol 188:317-27 (2006) doi:10.1128/JB.188.1.317-327.2006
* Chen YY and Burne RA. Identification and characterization of the nickel uptake system for urease biogenesis in Streptococcus salivarius 57.I. J Bacteriol 185:6773-9 (2003) doi:10.1128/JB.185.23.6773-6779.2003
